Kinetic measurements of one enzymatic reaction
Geobacillus stearothermophilus: L-arabinose isomerase (EC 5.3.1.4), araA (Q9S467). Source: Probing the essential catalytic residues and substrate affinity in the thermoactive Bacillus stearothermophilus US100 L-arabinose isomerase by site-directed mutagenesis (PMID 17337581).
  forward direction; cofactor Mn2+
  values for mutant F279Q, pH 7.5, 80.0 °C: Km(L-Fucose) 0.1736 M, kcat(L-Fucose) 15.78 s^-1, kcat/Km(L-Fucose) 90.83 M^-1 s^-1

Reaction: L-Fucose <-> L-Fuculose (SABIO-RK)